Curated chemical-gene interactions, Comparative Toxicogenomics Database
Organism: Rattus norvegicus

The compound affects the methylation of exon:
- Dnmt3l (PMID 34968297)

The compound results in decreased methylation of intron:
- Dnmt3l (PMID 34968297)

The compound results in decreased methylation of gene:
- Rapsn (PMID 34968297)

The compound results in increased methylation of gene:
- Tbx2 (PMID 34968297)

Effects on cell and tissue processes:
- the compound results in decreased cellular metabolic process, in PC12 Cells (PMID 33309997)
- the compound affects developmental process involved in reproduction (PMID 34968297)
- the compound affects DNA methylation, in Spermatozoa (PMID 34968297)
- the compound results in decreased embryo implantation, in Embryo, Mammalian, Uterus (PMID 34968297)
- the compound affects maintenance of cell number, in PC12 Cells (PMID 33309997)
- the compound results in decreased sperm motility, in Spermatozoa (PMID 34968297)
- the compound affects testosterone biosynthetic process, in Plasma (PMID 34968297)

Compound: Persistent Organic Pollutants (MeSH D000083462)
